Target family: Polo-like kinase (PLK) family
Class: enzyme

Members:
- polo like kinase 1: PLK1 (polo like kinase 1)
- polo like kinase 2: PLK2 (polo like kinase 2)
- polo like kinase 3: PLK3 (polo like kinase 3)
- polo like kinase 4: PLK4 (polo like kinase 4)